MNXR187120: reaction in the MetaNetX namespace

Reaction: orsellinate + ACP = Orsellinyl-ArmB + H2O
Not balanced or not checked.

The same reaction in each source database:
- ModelSEED rxn46859: H2O + Orsellinyl-ArmB = H+ + Orsellinate + ACP
